# Protocadherin Fat 1 (PW064773)

Organism: Homo sapiens
Category: Signaling

## Proteins
5'-nucleotidase (NT5E, P21589)